OptFlux repository model iRsp1095: Carbon fixation in photosynthetic organisms
Organism: an organism that the file does not name
5 reactions.

- H2O + Sedoheptulose1,7-bisphosphate → Orthophosphate + Sedoheptulose7-phosphate in the cytosol. RXN0113, no gene assigned.
- D-Ribulose5-phosphate + ATP ⇌ H + D-Ribulose1,5-bisphosphate + ADP in the cytosol. phosphoribulokinase, no gene assigned.
- H2O + D-Ribulose1,5-bisphosphate + CO2 → 2 H + 2 3-Phospho-D-glycerate in the cytosol. ribulose bisophosphate carboxylase, no gene assigned.
- D-Ribulose1,5-bisphosphate + Oxygen → 2-Phosphoglycolate + 2 H + 3-Phospho-D-glycerate in the cytosol. ribulose bisophosphate carboxylase, no gene assigned.
- 2-Phosphoglycolate + H2O → Glycolate + Orthophosphate in the cytosol. phosphoglycolate phosphatase, no gene assigned.